Pathway figure: CHROMOSOMAL INSTABILITY PATHWAY IN COLON CANCER
Paper: THE CHROMOSOMAL INSTABILITY PATHWAY IN COLON CANCER. Maria S. Pino, et al. Gastroenterology. ;138(6):2059-2072. PMC4243705, Figure 3

Caption: In the absence of a Wnt signal, the destruction complex containing adenomatous polyposis coli (APC), glycogen synthase kinase 3β (GSK-3β) and casein kinase 1α/ε (CK1α/ε) on an axin-conductin scaffold targets the degradation of cytoplasmic β-catenin in a proteasome-dependent manner. In the nucleus, Wnt target genes are also kept silent by the repressor Groucho interacting with DNA-bound T cell factor (TCF). In the presence of a Wnt ligand, occupancy of the receptors Frizzled (Frz) and coreceptor low-density lipoprotein receptor-related protein (LRP) triggers the phosphorylation of the cytoplasmic tail of LRP by CK1 and GSK-3β as well as the disheveled (Dsh)-dependent recruitment of axin on phosphorylated LRP. Phosphorylation of β-catenin no longer occurs, and the increased cytoplasmic levels of β-catenin translocate to the nucleus, where the transcription of multiple genes is initiated through displacement of Groucho and the interaction of β-catenin with the T-cell factor (TCF)/lymphoid enhancer factor (LEF) family of transcription factors.
